# penicillin-binding protein 1C
KEGG ortholog K05367
Symbol: pbpC
EC: 2.4.99.28

Pathways
  Peptidoglycan biosynthesis (map00550)
  Metabolic pathways (map01100)

Functional classification
  KEGG Orthology (KO) > Brite Hierarchies > Protein families: metabolism > Glycosyltransferases
  KEGG Orthology (KO) > Brite Hierarchies > Protein families: metabolism > Peptidoglycan biosynthesis and degradation proteins
  Enzymes > 2. Transferases > 2.4  Glycosyltransferases > 2.4.99  Transferring other glycosyl groups > 2.4.99.28  peptidoglycan glycosyltransferase
  Glycosyltransferases > Polysaccharide > Bacterial polysaccharide (excluding LPS)
  Peptidoglycan biosynthesis and degradation proteins > Peptidoglycan biosynthesis and degradation > Glycosyltransferase/DD-Transpeptidase (Class A PBP)

Genes in model organisms
  Escherichia coli K-12 MG1655: pbpC

Cross-references
  COG: COG0744
  GO: 0008658 0008955
  CAZy: GT51

References
  Schiffer G and Holtje JV. Cloning and characterization of PBP 1C, a third member of the multimodular class A penicillin-binding proteins of Escherichia coli. J Biol Chem 274:32031-9 (1999) doi:10.1074/jbc.274.45.32031
